Kinetic measurements of one enzymatic reaction
Drosophila lebanonensis: alcohol dehydrogenase (EC 1.1.1.1).
  - forward direction; recombinant; pH 9.5, 23.5 °C; concentration(R-(-)-2-Hexanol) 5e-05 to 0.1 M, kcat/Km(R-(-)-2-Hexanol) 5e+04 M^-1 s^-1, concentration(NAD+) 0.0005 M, kcat 8 s^-1, Km(R-(-)-2-Hexanol) 0.00016 M

Reaction: NAD+ + R-(-)-2-Hexanol <-> NADH + H+ + 2-Hexanone (SABIO-RK)